Organism: Salmonella paratyphi A (strain AKU_12601)

Member: Glucans biosynthesis protein C, gene mdoC (SSPA1583), UniProt B5BBE0, EC 2.1.-.-
  Location: Cell membrane; Multi-pass membrane protein
  Function: Necessary for the succinyl substitution of periplasmic glucans. Could catalyze the transfer of succinyl residues from the cytoplasmic side of the membrane to the nascent glucan backbones on the periplasmic side of the membrane.
  Evidence for the pathway: by sequence model
Member: Glucans biosynthesis protein D, gene mdoD (SSPA1156), UniProt B5BJ86
  Location: Periplasm
  Function: Probably involved in the control of the structural glucose backbone of osmoregulated periplasmic glucans (OPGs).
  Evidence for the pathway: by sequence model
Member: Glucans biosynthesis protein G, gene mdoG (SSPA1582), UniProt B5BBD9
  Location: Periplasm
  Function: Involved in the biosynthesis of osmoregulated periplasmic glucans (OPGs).
  Evidence for the pathway: by sequence model

Pathway: osmoregulated periplasmic glucan (OPG) biosynthesis (glycan metabolism) in Salmonella paratyphi A (strain AKU_12601).
